# RILP-like protein 2
KEGG ortholog K25403
Symbol: RILPL2

## Functional classification
- KEGG Orthology (KO) > Brite Hierarchies > Protein families: signaling and cellular processes > Cilium and associated proteins
- Cilium and associated proteins > Primary cilia and associated proteins > Other primary cilia associated proteins

## Genes in model organisms
- Homo sapiens (human): RILPL2
- Mus musculus (house mouse): Rilpl2
- Rattus norvegicus (rat): Rilpl2
- Danio rerio (zebrafish): rilpl2

## References
- Wang T et al. A unique region of RILP distinguishes it from its related proteins in its regulation of lysosomal morphology and interaction with Rab7 and Rab34. Mol Biol Cell 15:815-26 (2004) PMID:14668488
